Curated chemical-gene interactions, Comparative Toxicogenomics Database
Organism: Homo sapiens

The compound results in increased activity of protein:
- CASP3 (PMID 21295106)

Compound: ergosine (MeSH C030041)
